Curated model of A. baumannii ATCC 19606 (BioModels MODEL2406250008): Exchange and demand reactions
Organism: Acinetobacter baumannii ATCC 19606 = CIP 70.34 = JCM 6841
3 reactions.

Boundary reactions, extracellular, leaves the system: External Fe2+; External; External L-Arabinose.